Cullen corylifolium extract
Cricetulus griseus, Comparative Toxicogenomics Database, MeSH C000612485

Effects on cell and tissue processes:
- Cullen corylifolium extract inhibits the reaction [1-Methyl-4-phenyl-1,2,3,6-tetrahydropyridine results in increased positive regulation of cell death], in CHO Cells (PMID 17555897)
